Reaction: L-lysine (MNXM1364268) = L-Lysine_biomass (MNXM527785)
Not balanced or not checked.

The same reaction in each source database:
- ModelSEED: L-Lysine = L-Lysine_biomass

Names: R_Bc21

Source identifiers: ModelSEED rxn34288
MetaNetX MNXR180620
